Exchange and demand reactions in an organism that the file does not name
Subsystem of Published model S_coilicolor_fixed, a genome-scale metabolic model of an organism that the file does not name. It holds 116 reactions.

Boundary reactions, extracellular, both ways: H; DALA; ACAL; AC; ACT; AD; ADN; AKG; ALA; AN; L-Arginine; ORN; L-Asparagine; ASP; CDA; CELB; Choline; Citrate; SUCC; CITR; CO2; L-Cysteine; CYTD; CYTS; DA; DAPIM; DARABINOSE; DARABITOL; DC; DG; DGLYCERATE; Na; DIN; DLYXOSE; DSER; DT; DU; ETH; FAN; FE; FOR; D-Fructose; Fumarate; GABA; GL3P; PI; GLAC; GLAM; beta-D-Glucose; GL; L-Glutamine; L-Glutamate; GLUC; GLYCOLATE; Glycine; GN; GSN; L-Histidine; Toxopyrimidine; HXMP; HYXN; L-Isoleucine; indol; INS; KDG; K; LAC; LACT; LARABINOSE; L-Leucine; LLAC; LLYXOSE; L-Lysine; CADA; L-Malate; MAN; MANNITOL; MELI; L-Methionine; MLT; NAC; NH3; NO2; NO3; O2; PAC; L-Phenylalanine; L-Proline; PROPANOATE; PYR; PYRAPCP; RIB; RMN; SALICIN; L-Serine; SLF; SOT; Spermidine; Sucrose; T3; Tartrate; L-Threonine; Thymine; TRE; L-Tryptophan; L-Tyrosine; UDPNAG; URA; Urea; UP; URI; L-Valine; H2O; XAN; XYL; Xylitol.